iIS312: *Phenylalanine, Tyrosine, Tryptophan biosynthesis
Organism: Trypanosoma cruzi Dm28c
2 reactions and 3 genes.

reaction | equation | compartment | EC | gene rule | PMID
PHETRS: Phenylalanyl-tRNA synthetase | ATP C10H12N5O13P3 + L-Phenylalanine + TRNA(Phe) => AMP C10H12N5O7P + L-Phenylalanyl-tRNA(Phe) + Diphosphate | cytosol | 6.1.1.20 | TCDM_04396 or TCDM_04472 | -
TYRTRS: Tyrosyl-tRNA synthetase | ATP C10H12N5O13P3 + TRNA(Tyr) + L-Tyrosine => AMP C10H12N5O7P + Diphosphate + L-Tyrosyl-tRNA(Tyr) | cytosol | 6.1.1.1 | TCDM_06724 | -